L-Phenylalanine hydroxylase
Class: enzyme
Family: Amino acid hydroxylases; Catecholamine turnover
Genes: human PAH; mouse Pah; rat Pah

Ligands:
1. Approved drug: sapropterin (activator, activation, selective; pKi 5.4; human; PMID 15537351)
2. Approved drug: sepiapterin (activator, activation; human; PMID 30922814)
3. α-methylphenylalanine (inhibitor, inhibition, selective; rat; PMID 944951)
4. fenclonine (inhibitor, inhibition, selective; human)